MNXR166964: reaction in the MetaNetX namespace

Reaction: 2 reduced [adrenodoxin] + (20R,22R)-20,22-dihydroxycholesterol + O2 = 2 oxidized [adrenodoxin] + pregnenolone + 4-methylpentanal + 2 H2O
Not balanced or not checked.
Compounds:
- reduced [adrenodoxin] (MNXM1091352; rheaG:9998)
- (20R,22R)-20,22-dihydroxycholesterol (MNXM1200; chebi:1294), C27H46O3, charge 0, SMILES CC(C)CC[C@@H](O)[C@](C)(O)[C@H]1CC[C@H]2[C@@H]3CC=C4C[C@@H](O)CC[C@]4(C)[C@H]3CC[C@]12C
- O2 (MNXM735438; chebi:15379), O2, charge 0, SMILES O=O
- oxidized [adrenodoxin] (MNXM1091353; rheaG:9999)
- pregnenolone (MNXM735193; chebi:16581), C21H32O2, charge 0, SMILES CC(=O)[C@H]1CC[C@H]2[C@@H]3CC=C4C[C@@H](O)CC[C@]4(C)[C@H]3CC[C@]12C
- 4-methylpentanal (MNXM992; chebi:17998), C6H12O, charge 0, SMILES CC(C)CCC=O
- H2O (WATER; mnx:WATER), H2O, charge 0, SMILES [H]O[H]

The same reaction in each source database:
- Rhea 34343: (20R,22R)-20,22-dihydroxycholesterol + 2 reduced [adrenodoxin] + O2 + 2 H(+) = 4-methylpentanal + pregnenolone + 2 oxidized [adrenodoxin] + 2 H2O
